MNXR170369: RXN-10455.c.metaexp.CPD-11259_CPD-731

Reaction: diphosphate (MNXM11) + H(+) (MNXM1) + AMP (MNXM728294) + L-isoleucine-(+)-7-isojasmonate (MNXM9351) = ATP (MNXM3) + (+)-7-isojasmonate (MNXM5997) + L-isoleucine (MNXM728337)
Mass and charge balanced.
Compounds:
- diphosphate (MNXM11; chebi:33019), HO7P2, charge -3, SMILES [H]OP(=O)([O-])OP(=O)([O-])[O-]
- H(+) (MNXM1; mnx:PROTON), H, charge 1, SMILES [H+]
- AMP (MNXM728294; chebi:456215), C10H12N5O7P, charge -2, SMILES NC1=NC=NC2=C1N=CN2[C@@H]1O[C@H](COP(=O)([O-])[O-])[C@@H](O)[C@H]1O
- L-isoleucine-(+)-7-isojasmonate (MNXM9351; chebi:136180), C18H28NO4, charge -1, SMILES CC/C=C\C[C@@H]1C(=O)CC[C@@H]1CC(=O)N[C@H](C(=O)[O-])[C@@H](C)CC
- ATP (MNXM3; chebi:30616), C10H12N5O13P3, charge -4, SMILES NC1=NC=NC2=C1N=CN2[C@@H]1O[C@H](COP(=O)([O-])OP(=O)([O-])OP(=O)([O-])[O-])[C@@H](O)[C@H]1O
- (+)-7-isojasmonate (MNXM5997; chebi:136179), C12H17O3, charge -1, SMILES CC/C=C\C[C@@H]1C(=O)CC[C@@H]1CC(=O)[O-]
- L-isoleucine (MNXM728337; chebi:58045), C6H13NO2, charge 0, SMILES CC[C@H](C)[C@H]([NH3+])C(=O)[O-]
EC numbers: 6.3.-.-

The same reaction in each source database:
- Rhea 54812: (+)-7-isojasmonate + L-isoleucine + ATP = L-isoleucine-(+)-7-isojasmonate + AMP + diphosphate + H(+)
- ModelSEED rxn37022 (RXN-10455.c.metaexp.CPD-11259_CPD-731): ATP + L-Isoleucine + (+)-7-Isojasmonic acid = PPi + AMP + 2 H+ + (+)-7-iso-JA-L-Ile
- ModelSEED rxn37023 (RXN-10455.v.metaexp.CPD-11259_CPD-731): ATP + L-Isoleucine + (+)-7-Isojasmonic acid = PPi + AMP + 2 H+ + (+)-7-iso-JA-L-Ile
